MTSS1 (Homo sapiens): relations recorded in Comparative Toxicogenomics Database
Pathway Commons computed the links between genes from records about chemicals. Many just mean that two genes share a chemical or a treatment in the cited papers.

MTSS1 has its expression controlled by NOG [PMID 27188386]; TGFB1 [PMID 30165855].
MTSS1 is affected by 14-Deoxy-11,12-didehydroandrographolide [PMID 22101062]; 17beta-estradiol [PMID 22574217, 30165855]; 2,2',4,4'-Tetrabromodiphenyl ether [PMID 19095052]; 2-methylcholine [PMID 21179406]; 5-aza-2'-deoxycytidine [PMID 16367923, 16921485, 21095227]; 8-Br-cAMP [PMID 22079614]; CGP 52608 [PMID 28238834]; FR900359 [PMID 37730182]; Gold [PMID 29705079]; O-methyleugenol [PMID 32234424]; Rosiglitazone [PMID 25572481]; acrolein [PMID 32699268]; aflatoxin B1 [PMID 19770486, 21641981, 27153756]; alpha-pinene [PMID 32699268]; aristolochic acid A [PMID 33212167]; asbestos [PMID 21563230]; benzo[a]pyrene [PMID 19770486, 20064835, 21569818, 22316170, 26238291, 27901495 and 1 more]; bisphenol A [PMID 22576693, 25181051, 27685785, 30816183, 32145629, 34947998]; caffeine [PMID 35688186]; calcitriol [PMID 16002434]; chromium(6+) [PMID 17382205]; copper(II) sulfate [PMID 19549813]; cyclosporin A [PMID 19770486, 20106945]; dioxygen [PMID 26516004]; dorsomorphin [PMID 27188386].
MTSS1 is affected by doxorubicin [PMID 29803840]; levonorgestrel [PMID 19074003]; medroxyprogesterone acetate [PMID 20843944]; mercury dibromide [PMID 26272509, 27188386]; methylmercury chloride [PMID 28001369]; nickel sulfate [PMID 16780908, 17382205]; ozone [PMID 32699268]; p-chloromercuribenzoic acid [PMID 26272509, 27188386]; paracetamol [PMID 21420995, 26690555, 32479839]; potassium chromate [PMID 17382205]; quercetin [PMID 21632981]; rigosertib [PMID 22351695]; silicon dioxide [PMID 25895662]; sodium arsenite [PMID 24431212, 28589171, 29301061, 34032870]; tanespimycin [PMID 19514085]; temozolomide [PMID 31758290]; testosterone undecanoate [PMID 19074003]; trichostatin A [PMID 24935251, 28542535]; triclosan [PMID 30510588]; valproic acid [PMID 24935251, 29154799]; volatile organic compound [PMID 32699268].
MTSS1 is in a complex with RORA.